Organism: Methanothrix thermoacetophila (strain DSM 6194 / JCM 14653 / NBRC 101360 / PT) (Methanosaeta thermophila)

Member: GTP-dependent dephospho-CoA kinase, gene Mthe_1323, UniProt A0B8S7, EC 2.7.1.237
  3'-dephospho-CoA + GTP = GDP + CoA + H(+) [RHEA:61156]
  Function: Catalyzes the GTP-dependent phosphorylation of the 3'-hydroxyl group of dephosphocoenzyme A to form coenzyme A (CoA).
  Evidence for the pathway: by sequence model
Member: Probable L-tyrosine/L-aspartate decarboxylase, gene mfnA (Mthe_1636), UniProt A0B9M9, EC 4.1.1.11, 4.1.1.25
  L-tyrosine + H(+) = tyramine + CO2 [RHEA:14345]
  L-aspartate + H(+) = beta-alanine + CO2 [RHEA:19497]
  Cofactors: pyridoxal 5'-phosphate
  Function: Catalyzes the decarboxylation of L-tyrosine to produce tyramine for methanofuran biosynthesis. Can also catalyze the decarboxylation of L-aspartate to produce beta-alanine for coenzyme A (CoA) biosynthesis.
  Evidence for the pathway: by sequence model

Pathway: coenzyme A biosynthesis (cofactor biosynthesis) in Methanothrix thermoacetophila (strain DSM 6194 / JCM 14653 / NBRC 101360 / PT) (Methanosaeta thermophila).
